Automatic matches of the figure's words to Homo sapiens gene names (unchecked): CD14, MYD88, TLR4, TRAF6, IRF3, TRAF3, TLR3, TLR7, TLR8, TLR9, ACE2, MAVS
Automatic matches of the figure's words to Mus musculus gene names (unchecked): Cd14, Myd88, Traf6, Irf3, Traf3, Tlr3, Tlr7, Tlr8, Tlr9, Ace2, Mavs

Caption: A: activation of innate immune response by lipopolysaccharide (LPS) and polyinosinic:polycytidylic acid (Poly I:C) through Toll-like receptor (TLR) signaling pathway. LPS combines with LPS binding protein (LBP) and CD14 and delivers LPS-LBP to activate TLR4, initiating both MyD88-dependent pathway and Toll-IL-1 receptor domain-containing adapter-inducing interferon β (TRIF)-dependent pathway (). 1) MyD88 activates TNF receptor associated factor-6 (TRAF6). In addition, TLR4 recruits TRIF-related adaptor molecule (TRAM) leading to TRAF6 activation. 2) TRAF6 drives the activation of transforming growth factor-β-activated kinase 1 (TAK1), which activates IκB kinase (IKK) complex and MAPK family members leading to the formation of NF-κB dimers and activator protein 1 (AP-1) transcription factor complex (). NF-κB and AP-1 translocate into the nucleus to induce proinflammatory gene expression. 3) TLR3 is activated by Poly I:C, initiating TRIF-dependent pathway (). TRIF directly interacts with TLR3 and dissociation leads to activation of TRAF3 and TRAF6 (). 4) TRAF3 recruits IKK-related kinases TANK-binding kinase 1 (TBK1), IKKi, and IKKγ for Interferon regulatory factor 3 (IRF3) phosphorylation and dimer formation (). 5) After translocation into the nucleus, NF-κB, AP-1, and IRF3 induce proinflammatory gene expression. NF-κB and AP-1 induce the expression of proinflammatory genes such as Il1b, Il6, and Tnfa (). IRF3 induces the gene expression of type 1 IFN genes, such as Ifna and Ifnb (). Retrieved from https://app.biorender.com/biorender-templates. B: immune response to corona virus through TLR signaling pathway. 6) Severe acute respiratory syndrome-coronavirus-2 (SARS-CoV-2) virus binds its cellular receptor ACE2 to enter airway epithelial cells (). 7) TLR3, -7, -8, and -9 sense the virus in cells. Retinoic acid-inducible gene I (RIG-I) and melanoma differentiation-associated gene 5 (MDA5) recognize viral RNA and interact with mitochondrial antiviral-signaling protein (MAVS) (). The activation of the TLRs and MAVS leads to the formation of NF-κB and IRFs dimers. The NF-κB and IRFs dimers translocate into the nucleus. 8) Gene expression of type 1 IFN genes and other proinflammatory genes are induced by NF-κB and IRF3 (). ACE2, angiotensin converting enzyme 2. Retrieved from https://app.biorender.com/biorender-templates.
Paper: LPS versus Poly I:C model: comparison of long-term effects of bacterial and viral maternal immune activation on the offspring. Mian Bao, et al. Am J Physiol Regul Integr Comp Physiol. 2022 Feb 1;322(2):R99-R111. PMC8782664, F1
Pathway figure: LPS versus Poly I:C model: comparison of long-term effects of bacterial and viral maternal immune activation on the offspring
